Data on one enzyme class from the literature (BRENDA)

Reaction and mechanism:
- 5,6,7,8-tetrahydromethanopterin + oxidized acceptor = 7,8-dihydromethanopterin + reduced acceptor (DmrB uses a ping-pong mechanism to transfer reducing equivalents from FMN to the pterin substrate, modeling, overview); Paraburkholderia xenovorans [McNamara 2014]

Natural substrates and products:
- 5,6,7,8-tetrahydromethanopterin + oxidized acceptor -> 7,8-dihydromethanopterin + reduced acceptor; Paraburkholderia xenovorans [McNamara 2014]
- 7,8-dihydromethanopterin + FMNH2 -> 5,6,7,8-tetrahydromethanopterin + FMN; Paraburkholderia xenovorans [McNamara 2014]
- 7,8-dihydromethanopterin + reduced acceptor -> 5,6,7,8-tetrahydromethanopterin + oxidized acceptor (the enzyme catalyzes the last step of tetrahydromethanopterin biosynthesis); Methanosarcina mazei, Methanocaldococcus jannaschii, Methanosarcina mazei DSM 3647, Methanocaldococcus jannaschii DSM 2661 [Wang 2014a]
- 7,8-dihydromethanopterin + reduced ferredoxin -> 5,6,7,8-tetrahydromethanopterin + ferredoxin; Methanosarcina mazei, Methanocaldococcus jannaschii, Methanosarcina mazei DSM 3647, Methanocaldococcus jannaschii DSM 2661 [Wang 2014b]

Substrates and products:
- NAD(P)H is incapable of directly reducing the flavin cofactor, but dithionite eliminates the FMN peaks, indicating successful electron transfer to MJ0208. An electron transfer system of NADPH, spinach NADPH-ferredoxin oxidoreductase, and ferredoxin can also reduce the FMN peaks. Dithiothreitol-reduced MJ0208 can transfer electrons to dihydromethanopterin; Methanocaldococcus jannaschii, Methanocaldococcus jannaschii DSM 2661 [Wang 2014b]
- NAD(P)H is incapable of directly reducing the flavin cofactor, but dithionite eliminates the FMN peaks, indicating successful electron transfer to MM1854. An electron transfer system of NADPH, spinach NADPH-ferredoxin oxidoreductase, and ferredoxin can also reduce the FMN peaks. Dithiothreitol-reduced MM1854 can transfer electrons to dihydromethanopterin; Methanosarcina mazei, Methanosarcina mazei DSM 3647 [Wang 2014b]
- 7,8-dihydromethanopterin + FMNH2 -> 5,6,7,8-tetrahydromethanopterin + FMN (DmrB uses a ping-pong mechanism to transfer reducing equivalents from FMN to the pterin substrate, identification of the 7,8-dihydromethanopterin binding site by computational docking); Paraburkholderia xenovorans [McNamara 2014]
- 7,8-dihydromethanopterin + reduced dithiothreitol -> 5,6,7,8-tetrahydromethanopterin + oxidized dithiothreitol; Methanocaldococcus jannaschii, Methanocaldococcus jannaschii DSM 2661 [Wang 2014a]
- 7,8-dihydromethanopterin + reduced dithiothreitol -> 5,6,7,8-tetrahydromethanopterin + oxidized dithiothreitol (NAD(P)H is incapable of directly reducing the flavin cofactor, but dithionite eliminates the FMN peaks, indicating successful electron transfer to the enzyme. An electron transfer system of NADPH, spinach NADPH-ferredoxin oxidoreductase, and ferredoxin can also reduce the FMN peaks. A newly developed assay indicates that dithiothreitol-reduced enzyme can transfer electrons to dihydromethanopterin. Ferredoxin may serve as an electron donor); Methanosarcina mazei, Methanosarcina mazei DSM 3647 [Wang 2014a]

Cofactors:
- NAD(P)H is incapable of directly reducing the flavin cofactor, but dithionite eliminates the FMN peaks, indicating successful electron transfer to MJ0208. An electron transfer system of NADPH, spinach NADPH-ferredoxin oxidoreductase, and ferredoxin can also reduce the FMN peaks. Dithiothreitol-reduced MJ0208 can transfer electrons to dihydromethanopterin; Methanocaldococcus jannaschii [Wang 2014b]
- NAD(P)H is incapable of directly reducing the flavin cofactor, but dithionite eliminates the FMN peaks, indicating successful electron transfer to MM1854. An electron transfer system of NADPH, spinach NADPH-ferredoxin oxidoreductase, and ferredoxin can also reduce the FMN peaks. Dithiothreitol-reduced MM1854 can transfer electrons to dihydromethanopterin; Methanosarcina mazei [Wang 2014b]
- determination of FMN is the cofactor of DmrB, overview; Paraburkholderia xenovorans [McNamara 2014]
- [4Fe-4S]-center (the enzyme contains two iron-sulfur cluster sites); Methanosarcina mazei, Methanocaldococcus jannaschii [Wang 2014b]
- Ferredoxin (ferredoxin may serve as an electron donor); Methanosarcina mazei, Methanocaldococcus jannaschii [Wang 2014b]
- flavin (iron-sulfur flavoprotein); Methanocaldococcus jannaschii [Wang 2014a]
- FMN; Paraburkholderia xenovorans [McNamara 2014]
- FMN (DmrB contains 2 FMN molecules on the active site at the monomer-monomer interface. The FMN-1 molecule shows ionic interactions with residues Ser110 and Asn116 along with some non-bonded contacts. The FMN-2 molecule shows ionic contacts with Lys123 and Gln120 and pi-pi stacking with the Tyr85 residue. FMN stabilizes and preserves the secondary and quaternary structure of DmrB against thermal insult); Paraburkholderia xenovorans [Garg 2021]
- FMN (bioinformatic analysis reveals the presence of one FMN-binding site. The purified protein shows an absorbance peaks at 380 and 460 nm, characteristic of oxidized FMN); Methanosarcina mazei [Wang 2014a]
- FMN (the enzyme contains one flavin mononucleotide (FMN)-binding site); Methanosarcina mazei, Methanocaldococcus jannaschii [Wang 2014b]
- FMN (within a homotrimer, each monomer-monomer interface exhibits an active site with two adjacently bound flavin mononucleotide (FMN) ligands, one deeply buried and tightly bound and one more peripheral. Computational docking suggests that the peripheral site binds either the observed FMN (the electron donor for the overall reaction) or the pterin, H2MPT (the electron acceptor for the overall reaction), in configurations ideal for electron transfer to and from the tightly bound FMN. Analysis of the FMN binding structure in the active site, and kinetics, overview); Paraburkholderia xenovorans [McNamara 2014]

Metals and ions:
- Fe2+ (the enzyme contains two [4Fe-4S] cluster sites); Methanosarcina mazei, Methanocaldococcus jannaschii [Wang 2014b]
- Iron-sulfur cluster (bioinformatic analysis reveals the presence of two iron-sulfur cluster sites); Methanosarcina mazei [Wang 2014a]
- Iron-sulfur cluster (iron-sulfur flavoprotein); Methanocaldococcus jannaschii [Wang 2014a]

Function:
- evolution (sequence comparisons suggested that the catalytic mechanism is conserved among the bacterial homologues of DmrB and partially conserved in archaeal homologues, where an alternate electron donor is likely used); Paraburkholderia xenovorans [McNamara 2014]
- metabolism (the enzyme catalyzes the final step of methanopterin biosynthesis); Paraburkholderia xenovorans [McNamara 2014]
- metabolism (the microbial production of methane by methanogenic archaea is dependent on the synthesis of the pterin-containing cofactor tetrahydromethanopterin (H4MPT). The enzyme catalyzing the last step of H4MPT biosynthesis is dihydromethanopterin reductase); Methanosarcina mazei, Methanocaldococcus jannaschii [Wang 2014b]
- physiological function (MJ0208 functions as an archaeal dihydromethanopterin reductase (DmrX) and ferredoxin may serve as an electron donor); Methanocaldococcus jannaschii [Wang 2014b]
- physiological function (MM1854 functions as an archaeal dihydromethanopterin reductase (DmrX) and ferredoxin may serve as an electron donor); Methanosarcina mazei [Wang 2014b]
- physiological function (dihydromethanopterin reductase (Dmr) is a redox enzyme that plays a key role in generating tetrahydromethanopterin (H4MPT) for use in one-carbon metabolism. DmrB is a bacterial enzyme that reduces dihydromethanopterin (H2MPT) to H4MPT using flavins as the source of reducing equivalents); Paraburkholderia xenovorans [McNamara 2014]
- physiological function (the enzyme catalyzes the last step of tetrahydromethanopterin biosynthesis); Methanosarcina mazei, Methanocaldococcus jannaschii [Wang 2014a]

Subunits:
- homodimer (2 * 29000, SDS-PAGE); Methanosarcina mazei [Wang 2014a]
- homodimer (2 * 29000, recombinant His6-tagged enzyme, SDS-PAGE); Methanosarcina mazei [Wang 2014b]
- homotetraicosamer (24 * 22100, His6-tagged enzyme, SDS-PAGE); Paraburkholderia xenovorans [McNamara 2014]
- homotrimer (enzyme crystal structure analysis); Paraburkholderia xenovorans [McNamara 2014]
- multimer (enzyme has a didodecamer (24mer) structure consisting of 8 trimeric subunits, cysallization data); Paraburkholderia xenovorans [Garg 2021]

Molecular weight:
- 29000 Da (2 * 29000, SDS-PAGE); Methanosarcina mazei [Wang 2014a]

pH optimum:
- 7-7.5; Methanosarcina mazei, Methanocaldococcus jannaschii [Wang 2014b]

Temperature optimum:
- 22 °C (assay at room temperature); Methanosarcina mazei, Methanocaldococcus jannaschii [Wang 2014b]

Thermal stability:
- 100 °C (purified recombinant His-tagged enzyme, pH 7.0, 15 min, inactivation); Methanosarcina mazei, Methanocaldococcus jannaschii [Wang 2014b]
- 55 °C (apo-form of DmrB retains the secondary structure till 55°C); Paraburkholderia xenovorans [Garg 2021]
- 84 °C (holo-form of DmrB retains the secondary structure till a temperature of 84°C); Paraburkholderia xenovorans [Garg 2021]

Stability:
- stable when frozen in liquid nitrogen; Methanocaldococcus jannaschii [Wang 2014a]

Storage:
- labile when exposed to cold storage at 4°C and 20°C or liquid nitrogen temperatures; Methanosarcina mazei [Wang 2014a]

Crystal structure:
- hanging drop vapor diffusion method, using 0.8-1.2 M ammonium sulfate as precipitant; Paraburkholderia xenovorans [McNamara 2014]
- purified recombinant N-terminally His6 -tagged enzyme by hanging drop vapor diffusion method, mixing of 0.003 ml of 13 mg/ml protein in 20 mM Tris-HCl, pH 8.0, 100 mM NaCl, 5% glycerol, and 4 mM DTT, with reservori solution containing FMN, method optimization, 7-14 days at room temperature, X-ray diffraction structure determination and analysis at 1.9 A resolution; Paraburkholderia xenovorans [McNamara 2014]

Cloning:
- expressed in Escherichia coli BL21 (DE3)-RIL cells; Paraburkholderia xenovorans [McNamara 2014]
- expression in Escherichia coli; Methanosarcina mazei, Methanocaldococcus jannaschii, Paraburkholderia xenovorans [Wang 2014a, Garg 2021]
- gene dmrB, recombinant expression of N-terminally His6 -tagged enzyme in Escherichia coli strain BL21DE3 RIL; Paraburkholderia xenovorans [McNamara 2014]
- gene dmrX, recombinant expression of His6-tagged enzyme in Escherichia coli strain BE100 [BL21(DE3) RIL]; Methanosarcina mazei [Wang 2014b]
- gene dmrX, recombinant expression of the codon-optimized gene encoding His6-tagged enzyme in Escherichia col strain BE100 [BL21(DE3) RIL]; Methanocaldococcus jannaschii [Wang 2014b]

Purification:
- HisTrap column chromatography and S200 gel filtration; Paraburkholderia xenovorans [McNamara 2014]
- recombinant His6-tagged enzyme from Escherichia col strain BE100 [BL21(DE3) RIL] in an anaerobic chamber by heat treatement at 65°C for 5 min, the supernatant is a second time heat treated at 85°C for 15 min,; Methanocaldococcus jannaschii [Wang 2014b]
- recombinant His6-tagged enzyme from Escherichia coli strain BE100 [BL21(DE3) RIL] in an anaerobic chamber by nickel affinity chromatography, ultrafiltration, and gel filtration; Methanosarcina mazei [Wang 2014b]
- recombinant N-terminally His6 -tagged enzyme from Escherichia coli strain BL21DE3 RIL cell-free extract by nickel affinity chromatography and gel filtration; Paraburkholderia xenovorans [McNamara 2014]

Renaturation:
- enzyme displays a concentration-dependant self-assembly which is mediated by ionic interactions. The cofactor FMN stabilizes and preserves the secondary and quaternary structure of DmrB against thermal insult; Paraburkholderia xenovorans [Garg 2021]

Enzyme: EC 1.5.99.15: dihydromethanopterin reductase (acceptor).
Synonyms: DmrX, MJ0208, MM1854
MetaCyc pathways: tetrahydromethanopterin biosynthesis
Protein:
- Bxe_B2440 (Q13QT8); Paraburkholderia xenovorans [McNamara 2014, Garg 2021]
- dmrX (Q57661); Methanocaldococcus jannaschii, Methanocaldococcus jannaschii DSM 2661 [Wang 2014a, Wang 2014b]
- dmrX (Q8PVV3); Methanosarcina mazei, Methanosarcina mazei DSM 3647 [Wang 2014a, Wang 2014b]
Names used:
- AfpA; Methanocaldococcus jannaschii [Wang 2014b]
- archaeal-flavoprotein-like flavoprotein; Methanocaldococcus jannaschii [Wang 2014b]
- Bxe_B2440; Paraburkholderia xenovorans [Garg 2021]
- dihydromethanopterin reductase; Paraburkholderia xenovorans [McNamara 2014]
- Dmr; Paraburkholderia xenovorans [McNamara 2014]
- DmrB; Paraburkholderia xenovorans [McNamara 2014, Garg 2021]
- DmrX; Methanosarcina mazei, Methanocaldococcus jannaschii [Wang 2014a, Wang 2014b]
- H2MPT reductase; Paraburkholderia xenovorans [McNamara 2014]
- methylene H4MPT dehydrogenase B; Methanosarcina mazei [Wang 2014b]
- MJ0208; Methanocaldococcus jannaschii [Wang 2014b]
- MJ0208 (locus name); Methanocaldococcus jannaschii [Wang 2014a]
- MM1854; Methanosarcina mazei [Wang 2014b]
- MM1854 (locus name); Methanosarcina mazei [Wang 2014a]
- MtdB; Methanosarcina mazei [Wang 2014b]

References:
[Wang 2014a] Wang, S.; Tiongson, J.; Rasche, M.E. Discovery and characterization of the first archaeal dihydromethanopterin reductase, an iron-sulfur flavoprotein from Methanosarcina mazei (2014), J. Bacteriol., 196, 203-209.
[Wang 2014b] Wang, S.; Tiongson, J.; Rasche, M.E. Discovery and characterization of the first archaeal dihydromethanopterin reductase, an iron-sulfur flavoprotein from Methanosarcina mazei (2014), J. Bacteriol., 196, 203-209 .
[McNamara 2014] McNamara, D.E.; Cascio, D.; Jorda, J.; Bustos, C.; Wang, T.C.; Rasche, M.E.; Yeates, T.O.; Bobik, T.A. Structure of dihydromethanopterin reductase, a cubic protein cage for redox transfer (2014), J. Biol. Chem., 289, 8852-8864 .
[Garg 2021] Garg, A.; Sinha, S. Factors deciding the assembly and thermostability of the DmrB cage (2021), Int. J. Biol. Macromol., 182, 959-967 .